EC 1.4.3.4: monoamine oxidase (BRENDA) (part 3 of 32)

Protein (continued):
- MAOB (P56560); Bos taurus [Lee 2002, Hubalek 2005, Ogunrombi 2007, Ramadan 2007]
- Maob (Q8BW75); Mus musculus [Hubalek 2005, Ogunrombi 2007, He 2008]
- maoN (P46882); Aspergillus niger [Bailey 2007, Herter 2018, Li 2017]
- Q0PGS2; Poecilia reticulata [Senatori 2009]

Reaction and mechanism:
- RCH2NHR' + H2O + O2 = RCHO + R'NH2 + H2O2 (catalysis occur via proton abstraction mechanisms); Homo sapiens, Rattus norvegicus [Wang 2007]
- RCH2NHR' + H2O + O2 = RCHO + R'NH2 + H2O2 (mechanism); Homo sapiens, Bos taurus [Ramsay 1991b, Husain 1982]
- RCH2NHR' + H2O + O2 = RCHO + R'NH2 + H2O2 (mechanism of monoamine oxidase A); Homo sapiens [Ramsay 1991b]
- RCH2NHR' + H2O + O2 = RCHO + R'NH2 + H2O2 (mechanism of monoamine oxidase A and B); Homo sapiens, Bos taurus [Ramsay 1991a]
- RCH2NHR' + H2O + O2 = RCHO + R'NH2 + H2O2 (ping-pong kinetic mechanism); Rattus norvegicus, Sus scrofa, Aspergillus niger [Tipton 1971, Suzuki 1972]
- RCH2NHR' + H2O + O2 = RCHO + R'NH2 + H2O2 (reaction mechanism of C-H bond cleavage, MAO B shows H tunneling to contribute in the H transfer step, overview); Bos taurus [Edmondson 2009]
- RCH2NHR' + H2O + O2 = RCHO + R'NH2 + H2O2 (reaction mechanism of C-H bond cleavage, overview); Mus musculus, Rattus norvegicus [Edmondson 2009]
- RCH2NHR' + H2O + O2 = RCHO + R'NH2 + H2O2 (reaction mechanism of C-H bond cleavage, overview. MAO oxidation of benzylamines and phenethylamines exhibit large deuterium kinetic isotope effects showing, in most instances, that C-H bond cleavage is rate limiting in catalysis); Homo sapiens [Edmondson 2009]

Natural substrates and products:
- MAO A KO mice display attenuated endocrine responses to major stressors, such as restraint, cold temperature, prolonged water deprivation and chronic variable stress; Mus musculus [Bortolato 2008]
- MAO B is a stable trait marker for alcoholism. The associations obtained between platelet MAO B activity with executive neurocognitive task and hostility component may support the involvement of plateletMAOB activity in the further development of an impulsive cognitive style; Homo sapiens [Pombo 2008]
- MAO-A degrades monoamines including neurotransmitters; Homo sapiens [Zhao 2009]
- enzyme is involved in the degradation of many biological amines in the nervous system and in peripheral organs; Gallus gallus [Nicotra 2002]
- in the catalytic cycle of MAO-B, one mol each of an iminiumyl intermediate that is hydrolyzed to the aldehyde product and H2O2 are produced for each mol of monoamine substrate oxidized. These catabolic products may be neurotoxic if not rapidly inactivated by centrally located aldehyde dehydrogenase and glutathione peroxidase, respectively; Mus musculus, Homo sapiens [Petzer 2009]
- key enzyme for the degradation of neurotransmitters serotonin, norepinephrine, and dopamine. Differential regulation of MAO A by glucocorticoid and androgen; Homo sapiens [Ou 2006]
- substrate activation of MAO can interact with adipocyte metabolism by mimicking diverse effects of insulin in addition to preventing tumor necrosis factor alpha-dependent responses; Mus musculus [Carpene 2006]
- the enzyme catalyzes the degradation of neurotransmitters in the central nervous system and is the target for anti-depression drug design; Rattus norvegicus [Ma 2004b]
- the enzyme is involved in brain and peripheral oxidative catabolism of neurotransmitters and xenobiotic amines; Homo sapiens [Herraiz 2006]
- the enzyme is involved in brain and peripheral oxidative catabolism of neurotransmitters and xenobiotic amines, including neurotoxic amines. Smokers have a 30% lower activity of peripheral and brain MAO-A compared to smokers; Homo sapiens [Herraiz 2005]
- the enzyme is involved in brain and peripheral oxidative catabolism of neurotransmitters and xenobiotic amines, including neurotoxic amines. Smokers have a 40% lower activity of peripheral and brain MAO-B compared to smokers; Homo sapiens [Herraiz 2005]
- 1-methyl-4-phenyl-1,2,3,6-tetrahydropyridine + H2O + O2 -> ? (1-methyl-4-phenylpyridinium is the ultimate product); Mus musculus, Homo sapiens [Petzer 2009]
- 2 1-methyl-4-phenyl-1,2,3,6-tetrahydropyridine + 2 H2O + 3 O2 -> 1-methyl-4-phenyl-2,3-dihydropyridinium + 1-methyl-4-phenylpyridinium + 4 H2O2 (activation of the neurotoxin to neurotoxic pyridinium cations. MPTP easily crosses the blood-brain barrier and is preferentially metabolized by MAO-B present in glial cells to 1-methyl-4-phenyl-2,3-dihydropyridinium. This enzymatic metabolite is subsequently oxidized to 1-methyl-4-phenylpyridinium, which is selectively uptaken by dopaminergic cells, producing inhibition of complex I of mitochondria, energy depletion, oxidative stress and cell death; product: 1-methyl-4-phenyl-1,2,3,6-tetrahydropyridine is metabolically oxidized by alpha-carbon oxidation by MAO enzymes to give 1-methyl-4-phenyl-2,3-dihydropyridinium and hydrogen peroxide, which, in a further step, is readily oxidized to 1-methyl-4-phenylpyridinium, that is a directly-acting neurotoxic substance); Homo sapiens [BRENDA reference 712076]
- 2-phenylethylamine + H2O + O2 -> 2-phenylethanal + NH3 + H2O2; Todarodes pacificus, Coregonus lavaretus ludoga [Yagodina 2009, Basova 2011]
- 2-phenylethylamine + H2O + O2 -> ?; Homo sapiens [Alcaro 2010, Maccioni 2010]
- 4-dimethylaminophenylethylamine + H2O + O2 -> ? (substrate of MAO-B); Rattus norvegicus [Luehr 2010]
- 4-tyramine + H2O + O2 -> 4-hydroxyphenylacetaldehyde + NH3 + H2O2 (in vivo activity, overview); Homo sapiens [Goren 2010]
- 5-hydroxytryptamine + H2O + O2 -> (5-hydroxy-1H-indol-3-yl)acetaldehyde + NH3 + H2O2; Homo sapiens [Zhao 2009]
- 5-methoxy-N,N-dimethyltryptamine + H2O + O2 -> ? (i.e. 5-MeO-DMT, a psychoactive indolealkylamine drug found in a variety of plant preparations, e.g. Virola snuffs and Ayahuasca, and venom of psychoactive toads, e.g. Colorado River Bufo alvarius. 5-MeO-DMT is known as a nonselective 5-HT receptor agonist. MAO-A eliminates the drug 5-MeO-DMT through oxidative deamination); Mus musculus, Homo sapiens [Shen 2010]
- benzylamine + H2O + O2 -> benzaldehyde + NH3 + H2O2; Homo sapiens, Danio rerio, Rattus norvegicus, Coregonus lavaretus ludoga, Lampetra fluviatilis [Alcaro 2010, Arslan 2010, Wang 2011, Basova 2011, Yagodina 2013a]
- benzylamine + H2O + O2 -> benzaldehyde + NH3 + H2O2 (MAO-A); Rattus norvegicus [Wang 2009b]
- benzylamine + H2O + O2 -> benzylaldehyde + NH3 + H2O2; Rattus norvegicus, Todarodes pacificus [Luehr 2010, Yagodina 2009]
- dopamine + H2O + O2 -> (3,4-dihydroxyphenyl)acetaldehyde + NH3 + H2O2; Mus musculus, Homo sapiens, Danio rerio [Petzer 2009, Aldeco 2011]
- dopamine + H2O + O2 -> ?; Homo sapiens [Alcaro 2010, Maccioni 2010]
- epinephrine + H2O + O2 -> ?; Homo sapiens [Maccioni 2010]
- histamine + H2O + O2 -> 1H-imidazol-4-ylacetaldehyde + NH3 + H2O2; Coregonus lavaretus ludoga [Basova 2011]
- histamine + H2O + O2 -> ?; Todarodes pacificus [Yagodina 2009]
- kynuramine + H2O + O2 -> 3-(2-aminophenyl)-3-oxopropanal + NH3 + H2O2; Rattus norvegicus, Danio rerio [Wang 2011, Aldeco 2011]
- kynuramine + H2O + O2 -> 3-(2-aminophenyl)-3-oxopropanal + NH3 + H2O2 (MAO-A); Rattus norvegicus [Wang 2009b]
- noradrenaline + H2O + O2 -> ?; Lampetra fluviatilis [Yagodina 2013a]
- norepinephrine + H2O + O2 -> ?; Homo sapiens [Zhao 2009, Alcaro 2010, Maccioni 2010]
- phenylethylamine + H2O + O2 -> 2-phenylethanal + NH3 + H2O2; Mesocricetus auratus [Adjou 2008]
- phenylethylamine + H2O + O2 -> 2-phenylethanal + NH3 + H2O2 (MAO-A); Rattus norvegicus [Wang 2009b]
- RCH2NH2 + H2O + O2 -> RCHO + NH3 + H2O2; Rattus norvegicus, Rattus norvegicus MAO-A, Homo sapiens [Ma 2002, Balsa 1989, Ramsay 1991b]
- RCH2NH2 + H2O + O2 -> RCHO + NH3 + H2O2 (important functions in the metabolism of biogenic amines in the central nervous system and peripheral tissues); Homo sapiens, Bos taurus [Weyler 1985, Dugal 1977, Sablin 1998]
- RCH2NH2 + H2O + O2 -> RCHO + NH3 + H2O2 (responsible for the catabolism of various biogenic amine neurotransmitters as well as for the metabolism of certain exogenous amines); Bos taurus, Rattus norvegicus [Newton-Vinson 2000, Youdim 1987, Kuttab 1994]
- serotonin + H2O + O2 -> (5-hydroxy-1H-indol-3-yl)acetaldehyde + NH3 + H2O2; Mesocricetus auratus, Todarodes pacificus, Homo sapiens, Danio rerio, Coregonus lavaretus ludoga, Lampetra fluviatilis [Adjou 2008, Yagodina 2009, Maccioni 2010, Aldeco 2011, Basova 2011, Yagodina 2013a]
- serotonin + H2O + O2 -> (5-hydroxy-1H-indol-3-yl)acetaldehyde + NH3 + H2O2 (MAO A catalyzes the oxidative deamination of monoamine neurotransmitters, such as serotonin. MAO A is a putative target gene directly regulated by a transcription factor encoded by the sex-determining region Y, SRY, gene located on the Y chromosome, via the functional SRY-binding site in the MAO A core promoter); Homo sapiens [Wu 2009]
- serotonin + H2O + O2 -> (5-hydroxy-1H-indol-3-yl)acetaldehyde + NH3 + H2O2 (MAO-A); Danio rerio, Danio rerio Turku, Rattus norvegicus [Sallinen 2009, Wang 2009b]
- serotonin + H2O + O2 -> (5-hydroxy-1H-indol-3-yl)acetaldehyde + NH3 + H2O2 (substrate of MAO-A); Homo sapiens, Rattus norvegicus [Alcaro 2010, Luehr 2010]
- tryptamine + H2O + O2 -> (1H-indol-3-yl)acetaldehyde + NH3 + H2O2; Todarodes pacificus [Yagodina 2009]
- tryptamine + H2O + O2 -> 1-H-indol-3-yl-acetaldehyde + NH3 + H2O2; Coregonus lavaretus ludoga [Basova 2011]
- tyramine + H2O + O2 -> (4-hydroxyphenyl)acetaldehyde + NH3 + H2O2; Danio rerio, Coregonus lavaretus ludoga [Aldeco 2011, Basova 2011]
- tyramine + H2O + O2 -> (4-hydroxyphenyl)acetaldehyde + NH3 + H2O2 (H2O2-generated during tyramine oxidation by MAO-A triggers a stress-induced mitogenic signaling via the MMP2/sphingolipid pathway, which could participate in excessive remodeling and alteration of the vascular wall); Oryctolagus cuniculus [Coatrieux 2007]
- tyramine + H2O + O2 -> ?; Homo sapiens, Todarodes pacificus [Alcaro 2010, Yagodina 2009]

Substrates and products:
- 3-aminomethylpyridine is not a substrate; Danio rerio [Aldeco 2011]
- ABTS assay is used to measure total antioxidant activity of nitroindazoles against the radical ABTS*+, overview; Homo sapiens [BRENDA reference 712076]
- MAO A deficiency in Tg8 mice is accompanied by increased expression of different kinds of aggression, as well as by disruption of normal pattern of social interaction; Mus musculus [Vishnivetskaya 2007]
- MAO-A shows no activity with 3-methyl-6-phenyl-3-aza-bicyclo[4.1.0]heptane; Homo sapiens [Rimoldi 2005]
- MAOB shows no activity with serotonin; Rattus norvegicus [Ochiai 2006]
- active site cavities in MAO-B and in MAO-A, in MAO-B the cavity is extended and substrate binding is likely to occur in proximity to the outer mitochondrial membrane surface region with the entrance loop, residues 99-110, involved in the access, overview; Homo sapiens [Edmondson 2009]
- active site structure, overview; Homo sapiens, Rattus norvegicus [Upadhyay 2008c]
- development of a facile capillary electrophoresis method for detection of MAO-B activity in plant extracts, evaluation, overview; Homo sapiens [Hu 2010]
- isozyme active site structures, overview; Homo sapiens [Gooden 2008]
- molecular modelling of MAO-B ligand binding, overview; Papio sp. [Prins 2009]
- no activity with tryptamine, serotonin, dopamine, tyramine, histamine, putrescine, cadaverine, diaminodecane, spermidine, and spermine; Narcissus tazetta [Cui 2013]
- no activity with tyramine, tryptamine, serotonin, dopamine, ethanolamine, histamine, ethylamine, n-propylamine, n-butylamine, n-pentylamine, putrescine, and spermidine; Avena sativa [Zhang 2012]
- no significant activity with serotonin; Rattus norvegicus [Ucar 2002]
- structure-activity studies on wild-type and mutant enzymes, active site structure, overview; Homo sapiens [Wang 2009a]
- substrate specificity, overview, no activity with histamine; Rattus norvegicus, Neogale vison [Iagodina 2008]
- the enzyme does not deaminate histamine; Rana temporaria, Pelophylax ridibundus, Katsuwonus pelamis, Oncorhynchus keta [Yagodina 2010, Basova 2013b, Basova 2015]
- the enzyme does not deaminate histamine and putrescine; Lampetra fluviatilis [Yagodina 2013a]
- the enzyme does not deaminate putrescine and cadaverine; Pusa hispida ladogensis [Basova 2013a]
- the enzyme is used to successfully identify the alkaloid (+/-)-crispine A as a target for chemo-enzymatic deracemisation yielding the biologically active (R)-enantiomer in 97% enantiomeric excess; Aspergillus niger [Bailey 2007]
- (1E)-1-phenylhexa-1,5-dien-3-amine + H2O + O2 -> -1-phenylhexa-1,5-dien-3-one + NH3 + H2O2 (3% relative activity, enzyme variant D9); Aspergillus niger [Herter 2018]
- (1R,6S)-3-methyl-6-phenyl-3-aza-bicyclo[4.1.0]heptane + H2O + O2 -> ? (MAO-B catalyzed ring alpha-carbon oxidation of 3-methyl-6-phenyl-3-aza-bicyclo[4.1.0]heptane is enantioselective with an almost 5fold preference for the (1R,6S) enantiomer based on Vmax/Km values); Homo sapiens [Bissel 2008]
- (1S,6R)-3-methyl-6-phenyl-3-azabicyclo[4.1.0]heptane + H2O + O2 -> ? (MAO-B catalyzed ring alpha-carbon oxidation of 3-methyl-6-phenyl-3-aza-bicyclo[4.1.0]heptane is enantioselective with an almost 5fold preference for the (1R,6S) enantiomer based on Vmax/Km values); Homo sapiens [Bissel 2008]
- (S)-1,2,3,4-tetrahydro-1-methylisoquinoline + H2O + O2 -> ? + H2O2; Aspergillus niger [Li 2017]
- 1,2,3,4-tetrahydro-1-phenylisoquinoline + H2O + O2 -> ? + H2O2; Aspergillus niger [Li 2017]
- 1,2,3,4-tetrahydronaphthalen-1-amine + H2O + O2 -> 1,2,3,4-tetrahydronaphthalen-1-one + NH3 + H2O2 (19% relative activity, enzyme variant D11); Aspergillus niger [Herter 2018]
- 1,2,3,4-tetrahydronaphthalen-1-amine + H2O + O2 -> 1,2,3,4-tetrahydronaphthalen-1-one + NH3 + H2O2 (92% relative activity, enzyme variant D9); Aspergillus niger [Herter 2018]
- 1,4-dibenzyl-1-cyclopropyl-1,2,3,6-tetrahydropyridine -> ?; Bos taurus [Kuttab 1994]
- 1-(2 aminoethyl)pyrrolidine + H2O + O2 -> ?; Aspergillus niger [Rios-Solis 2015]
- 1-(2,4-difluorophenyl)ethan-1-amine + H2O + O2 -> 1-(2,4-difluorophenyl)ethan-1-one + NH3 + H2O2 (148% relative activity, enzyme variant D9); Aspergillus niger [Herter 2018]
- 1-(2,6-difluorophenyl)ethan-1-amine + H2O + O2 -> 1-(2,6-difluorophenyl)ethan-1-one + NH3 + H2O2 (48% relative activity, enzyme variant D9); Aspergillus niger [Herter 2018]
- 1-(2-aminoethyl)pyrrolidine + H2O + O2 -> 2,5,6,7-tetrahydro-3H-pyrrolo[1,2-a]imidazole + NH3 + H2O2; Aspergillus niger [Rios-Solis 2015]
- 1-(2-bromo-4-fluorophenyl)ethan-1-amine + H2O + O2 -> 1-(2-bromo-4-fluorophenyl)ethan-1-one + NH3 + H2O2 (28% relative activity, enzyme variant D9); Aspergillus niger [Herter 2018]
- 1-(2-chloro-4-fluorophenyl)ethan-1-amine + H2O + O2 -> 1-(2-chloro-4-fluorophenyl)ethan-1-one + NH3 + H2O2 (96% relative activity, enzyme variant D9); Aspergillus niger [Herter 2018]
- 1-(2-chlorophenyl)ethan-1-amine + H2O + O2 -> 1-(2-chlorophenyl)ethan-1-one + NH3 + H2O2 (19% relative activity, enzyme variant D9); Aspergillus niger [Herter 2018]
- 1-(2-fluorophenyl)ethan-1-amine + H2O + O2 -> 1-(2-fluorophenyl)ethan-1-one + NH3 + H2O2 (175% relative activity, enzyme variant D9); Aspergillus niger [Herter 2018]
- 1-(2-fluorophenyl)propan-2-amine + H2O + O2 -> 1-(2-fluorophenyl)propan-2-one + NH3 + H2O2 (16% relative activity, enzyme variant D9); Aspergillus niger [Herter 2018]
- 1-(2-methoxyphenyl)ethan-1-amine + H2O + O2 -> 1-(2-methoxyphenyl)ethan-1-one + NH3 + H2O2 (59% relative activity, enzyme variant D9); Aspergillus niger [Herter 2018]
- 1-(2-methylphenyl)ethan-1-amine + H2O + O2 -> 1-(2-methylphenyl)ethan-1-one + NH3 + H2O2 (23% relative activity, enzyme variant D9); Aspergillus niger [Herter 2018]
- 1-(3,5-difluorophenyl)ethan-1-amine + H2O + O2 -> 1-(3,5-difluorophenyl)ethan-1-one + NH3 + H2O2 (8% relative activity, enzyme variant D9); Aspergillus niger [Herter 2018]
- 1-(3-fluorophenyl)ethan-1-amine + H2O + O2 -> 1-(3-fluorophenyl)ethan-1-one + NH3 + H2O2 (30% relative activity, enzyme variant D9); Aspergillus niger [Herter 2018]
- 1-(3-methylphenyl)but-3-en-1-amine + H2O + O2 -> 1-(3-methylphenyl)but-3-en-1-one + NH3 + H2O2 (9% relative activity, enzyme variant D9); Aspergillus niger [Herter 2018]
- 1-(4-bromo-3-fluorophenyl)but-3-en-1-amine + H2O + O2 -> 1-(4-bromo-3-fluorophenyl)but-3-en-1-one + NH3 + H2O2 (16% relative activity, enzyme variant D9); Aspergillus niger [Herter 2018]
- 1-(4-bromophenyl)ethan-1-amine + H2O + O2 -> 1-(4-bromophenyl)ethan-1-one + NH3 + H2O2 (147% relative activity, enzyme variant D9); Aspergillus niger [Herter 2018]
- 1-(4-bromophenyl)methanamine + H2O + O2 -> 4-bromobenzaldehyde + NH3 + H2O2; Rattus norvegicus, Danio rerio [Wang 2011, Aldeco 2011]
- 1-(4-chlorophenyl)but-3-en-1-amine + H2O + O2 -> 1-(4-chlorophenyl)but-3-en-1-one + NH3 + H2O2 (20% relative activity, enzyme variant D9); Aspergillus niger [Herter 2018]
- 1-(4-chlorophenyl)ethan-1-amine + H2O + O2 -> 1-(4-chlorophenyl)ethan-1-one + NH3 + H2O2 (246% relative activity, enzyme variant D9); Aspergillus niger [Herter 2018]
- 1-(4-chlorophenyl)methanamine + H2O + O2 -> 4-chlorobenzaldehyde + NH3 + H2O2; Rattus norvegicus, Danio rerio [Wang 2011, Aldeco 2011]
- 1-(4-fluoro-2-methylphenyl)ethan-1-amine + H2O + O2 -> 1-(4-fluoro-2-methylphenyl)ethan-1-one + NH3 + H2O2 (19% relative activity, enzyme variant D9); Aspergillus niger [Herter 2018]
- 1-(4-fluoro-3-methylphenyl)ethan-1-amine + H2O + O2 -> 1-(4-fluoro-3-methylphenyl)ethan-1-one + NH3 + H2O2 (74% relative activity, enzyme variant D9); Aspergillus niger [Herter 2018]
- 1-(4-fluorophenyl)ethan-1-amine + H2O + O2 -> 1-(4-fluorophenyl)ethan-1-one + NH3 + H2O2 (123% relative activity, enzyme variant D9); Aspergillus niger [Herter 2018]
- 1-(4-fluorophenyl)methanamine + H2O + O2 -> 4-fluorobenzaldehyde + NH3 + H2O2; Rattus norvegicus, Danio rerio [Wang 2011, Aldeco 2011]
- 1-(4-iodophenyl)ethan-1-amine + H2O + O2 -> 1-(4-iodophenyl)ethan-1-one + NH3 + H2O2 (39% relative activity, enzyme variant D9); Aspergillus niger [Herter 2018]
- 1-(4-methoxyphenyl)ethan-1-amine + H2O + O2 -> 1-(4-methoxyphenyl)ethan-1-one + NH3 + H2O2 (111% relative activity, enzyme variant D9); Aspergillus niger [Herter 2018]
- 1-(4-methoxyphenyl)methanamine + H2O + O2 -> 4-methoxybenzaldehyde + NH3 + H2O2; Rattus norvegicus, Danio rerio [Wang 2011, Aldeco 2011]
- 1-(4-methylphenyl)ethan-1-amine + H2O + O2 -> 1-(4-methylphenyl)ethan-1-one + NH3 + H2O2 (211% relative activity, enzyme variant D9); Aspergillus niger [Herter 2018]
- 1-(4-methylphenyl)methanamine + H2O + O2 -> 4-methylbenzaldehyde + NH3 + H2O2; Rattus norvegicus, Danio rerio [Wang 2011, Aldeco 2011]
- 1-(5,6,7,8-tetrahydronaphthalen-2-yl)propan-1-amine + H2O + O2 -> 1-(5,6,7,8-tetrahydrynaphthalen-2-yl)ethan-1-one + NH3 + H2O2 (18% relative activity, enzyme variant D9); Aspergillus niger [Herter 2018]
- 1-(6-methoxynaphthalen-2-yl)ethan-1-amine + H2O + O2 -> 1-(6-methoxynaphthalen-2-yl)ethan-1-one + NH3 + H2O2 (4% relative activity, enzyme variant D9); Aspergillus niger [Herter 2018]
- 1-(adamantan-1-yl)ethan-1-amine + H2O + O2 -> 1-(adamantan-1-yl)ethan-1-one + NH3 + H2O2 (50% relative activity, enzyme variant D9); Aspergillus niger [Herter 2018]
- 1-(furan-2-yl)ethan-1-amine + H2O + O2 -> 1-(furan-2-yl)ethan-1-one + NH3 + H2O2 (9% relative activity, enzyme variant D9); Aspergillus niger [Herter 2018]
- 1-(naphthalen-2-yl)but-3-en-1-amine + H2O + O2 -> 1-(naphthalen-2-yl)but-3-en-1-one + NH3 + H2O2 (22% relative activity, enzyme variant D9); Aspergillus niger [Herter 2018]
- 1-(pyridin-4-yl)but-3-en-1-amine + H2O + O2 -> 1-(pyridin-4-yl)but-3-en-1-one + NH3 + H2O2 (28% relative activity, enzyme variant D9); Aspergillus niger [Herter 2018]
- 1-(pyrimidin-4-yl)ethan-1-amine + H2O + O2 -> 1-(pyrimidin-4-yl)ethan-1-one + NH3 + H2O2 (11% relative activity, enzyme variant D9); Aspergillus niger [Herter 2018]
- 1-(thiophen-2-yl)ethan-1-amine + H2O + O2 -> 1-(thiophen-2-yl)ethan-1-one + NH3 + H2O2 (10% relative activity, enzyme variant D9); Aspergillus niger [Herter 2018]
- 1-[4-(trifluoromethyl)phenyl]ethan-1-amine + H2O + O2 -> 1-(4-trifluoromethylphenyl)ethan-1-one + NH3 + H2O2 (125% relative activity, enzyme variant D9); Aspergillus niger [Herter 2018]
- 1-[4-(trifluoromethyl)phenyl]methanamine + H2O + O2 -> 4-(trifluoromethyl)benzaldehyde + NH3 + H2O2; Rattus norvegicus, Danio rerio, Homo sapiens [Wang 2011, Aldeco 2011, Milczek 2011]
- 1-cyclohexylethan-1-amine + H2O + O2 -> 1-cyclohexylethan-1-one + NH3 + H2O2 (202% relative activity, enzyme variant D9); Aspergillus niger [Herter 2018]
- 1-cyclopropyl-1-(4-fluorophenyl)methanamine + H2O + O2 -> cyclopropyl(4-fluorophenyl)methanone + NH3 + H2O2 (184% relative activity, enzyme variant D9); Aspergillus niger [Herter 2018]
- 1-methyl-3-(4-chlorophenyl)-3-pyrroline + H2O + O2 -> ?; Papio sp., Mus musculus, Bos taurus [Ogunrombi 2007]
- 1-methyl-3-phenyl-3-pyrroline + H2O + O2 -> 1-methyl-3-phenylpyrrole + NH3 + H2O2 (oxidation is a 2-electron process. Rapid clearance of 1-methyl-3-phenylpyrrole from the brain may contribute to their lack of neurotoxicity); Papio sp., Mus musculus, Bos taurus [Ogunrombi 2007]
- 1-methyl-4-(1-methyl-1H-pyrrol-2-yl)-1,2,3,6-tetrahydropyridine + H2O + O2 -> ?; Homo sapiens [Ramsay 2018]
- 1-methyl-4-(1-methylpyrrol-2-yl)-1,2,3,6-tetrahydropyridine + H2O + O2 -> ?; Papio hamadryas [van den Berg 2007]
- 1-methyl-4-(1-methylpyrrol-2-yl)-1,2,3,6-tetrahydropyridine + H2O + O2 -> ? (i.e. MMTP); Papio sp. [Prins 2009]
- 1-methyl-4-(1-methylpyrrol-2-yl)-1,2,3,6-tetrahydropyridine + H2O + O2 -> ? (i.e. MMTP, is oxidized to the corresponding dihydropyridinium metabolite, MMDP+); Homo sapiens, Papio anubis [Strydom 2010]
- 1-methyl-4-(1-methylpyrrol-2-yl)1,2,3,6-tetrahydropyridine + H2O + O2 -> ?; Papio hamadryas [Vlok 2006]
- 1-methyl-4-phenyl-1,2,3,6-tetrahydropyridine + 2 H2O + 2 O2 -> 1-methyl-4-phenylpyridinium + 3 H2O2 (the parkinsonian inducing agent 1-methyl-4-phenyl-1,2,3,6-tetrahydropyridine is oxidized to 1-methyl-4-phenylpyridinium MPP+, a 4-electron oxidation product and a potent mitochondrial toxin); Papio sp., Mus musculus, Bos taurus [Ogunrombi 2007]

References:
[Newton-Vinson 2000] Newton-Vinson, P.; Hubalek, F.; Edmondson, D.E. High-level expression of human liver monoamine oxidase B in Pichia pastoris (2000), Protein Expr. Purif., 20, 334-345.
[Ramsay 1991a] Ramsay, R.R.; Singer, T.P. The kinetic mechanisms of monoamine oxidases A and B (1991), Biochem. Soc. Trans., 19, 219-223.
[Ma 2002] Ma, J.; Ito, A. Tyrosine residues near the FAD binding site are critical for FAD binding and for the maintenance of the stable and active conformation of rat monoamine oxidase A (2002), J. Biochem., 131, 107-111.
[Tipton 1971] Tipton, K.F.; Spires, I.P.C. The kinetics of phenethylhydrazine oxidation by monoamine oxidase (1971), Biochem. J., 125, 521-524.
[Suzuki 1972] Suzuki, H.; Ogura, Y.; Yamada, H. Kinetic studies on the amine oxidase reaction (1972), J. Biochem., 72, 703-712.
[Weyler 1985] Weyler, W.; Salach, J.I. Purification and properties of mitochondrial monoamine oxidase type A from human placenta (1985), J. Biol. Chem., 260, 13199-13207.
[Balsa 1989] Balsa, M.D.; Gomez, N.; Unzeta, M. Characterization of monoamine oxidase activity present in human granulocytes and lymphocytes (1989), Biochim. Biophys. Acta, 992, 140-144.
[Dugal 1977] Dugal, B.S. Localization, purification and substrate specificity of monoamine oxidase (1977), Biochim. Biophys. Acta, 480, 56-69.
[Youdim 1987] Youdim, M.B.H.; Tenne, M. Assay and purification of liver monoamine oxidase (1987), Methods Enzymol., 142, 617-627.
[Ramsay 1991b] Ramsay, R.R. Kinetic mechanism of monoamine oxidase A (1991), Biochemistry, 30, 4624-4629.
[Husain 1982] Husain, M.; Edmondson, D.E.; Singer, T.P. Kinetic studies on the catalytic mechanism of liver monoamine oxidase (1982), Biochemistry, 21, 595-600.
[Kuttab 1994] Kuttab, S.; Kalgutkar, A.; Castagnoli, N.Jr. Mechanistic studies on the monoamine oxidase B catalyzed oxidation of 1,4-disubstituted tetrahydropyridines (1994), Chem. Res. Toxicol., 7, 740-744.
[Sablin 1998] Sablin, S.O.; Ramsay, R.R. Monoamine oxidase contains a redox-active disulfide (1998), J. Biol. Chem., 273, 14074-14076.
[Herraiz 2005] Herraiz, T.; Chaparro, C. Human monoamine oxidase is inhibited by tobacco smoke: beta-carboline alkaloids act as potent and reversible inhibitors (2005), Biochem. Biophys. Res. Commun., 326, 378-386.
[Nicotra 2002] Nicotra, A.; Falasca, L.; Senatori, O.; Devirgiliis, L.C. Monoamine oxidase A and B activities in embryonic chick hepatocytes: differential regulation by retinoic acid (2002), Cell Biochem. Funct., 20, 87-94.
[Ucar 2002] Ucar, G. Substrate specificities of monoamine oxidase isoforms (2002), FABAD J. Pharm. Sci., 27, 149-156.
[Lee 2002] Lee, Y.; Ling, K.Q.; Lu, X.; Silverman, R.B.; Shepard, E.M.; Dooley, D.M.; Sayre, L.M. 3-Pyrrolines are mechanism-based inactivators of the quinone-dependent amine oxidases but only substrates of the flavin-dependent amine oxidases (2002), J. Am. Chem. Soc., 124, 12135-12143.
[Ma 2004b] Ma, J.; Yoshimura, M.; Yamashita, E.; Nakagawa, A.; Ito, A.; Tsukihara, T. Structure of rat monoamine oxidase A and its specific recognitions for substrates and inhibitors (2004), J. Mol. Biol., 338, 103-114.
[Ochiai 2006] Ochiai, Y.; Itoh, K.; Sakurai, E.; Adachi, M.; Tanaka, Y. Substrate selectivity of monoamine oxidase A, monoamine oxidase B, diamine oxidase, and semicarbazide-sensitive amine oxidase in COS-1 expression systems (2006), Biol. Pharm. Bull., 29, 2362-2366.
[Rimoldi 2005] Rimoldi, J.M.; Puppali, S.G.; Isin, E.; Bissel, P.; Khalil, A.; Castagnoli, N. A novel and selective monoamine oxidase B substrate (2005), Bioorg. Med. Chem., 13, 5808-5813.
[Vlok 2006] Vlok, N.; Malan, S.F.; Castagnoli, N.; Bergh, J.J.; Petzer, J.P. Inhibition of monoamine oxidase B by analogues of the adenosine A2A receptor antagonist (E)-8-(3-chlorostyryl)caffeine (CSC) (2006), Bioorg. Med. Chem., 14, 3512-3521.
[Hubalek 2005] Hubalek, F.; Binda, C.; Khalil, A.; Li, M.; Mattevi, A.; Castagnoli, N.; Edmondson, D.E. Demonstration of isoleucine 199 as a structural determinant for the selective inhibition of human monoamine oxidase B by specific reversible inhibitors (2005), J. Biol. Chem., 280, 15761-15766.
[Ou 2006] Ou, X.M.; Chen, K.; Shih, J.C. Glucocorticoid and androgen activation of monoamine oxidase A is regulated differently by R1 and Sp1 (2006), J. Biol. Chem., 281, 21512-21525.
[Herraiz 2006] Herraiz, T.; Chaparro, C. Human monoamine oxidase enzyme inhibition by coffee and beta-carbolines norharman and harman isolated from coffee (2006), Life Sci., 78, 795-802.
[Carpene 2006] Carpene, C.; Daviaud, D.; Boucher, J.; Bour, S.; Visentin, V.; Gres, S.; Duffaut, C.; Fontana, E.; Testar, X.; Saulnier-Blache, J.S.; Valet, P. Short- and long-term insulin-like effects of monoamine oxidases and semicarbazide-sensitive amine oxidase substrates in cultured adipocytes (2006), Metab. Clin. Exp., 55, 1397-1405.
[Bortolato 2008] Bortolato, M.; Chen, K.; Shih, J.C. Monoamine oxidase inactivation: From pathophysiology to therapeutics (2008), Adv. Drug Deliv. Rev., 60, 1527-1533.
[Vishnivetskaya 2007] Vishnivetskaya, G.B.; Skrinskaya, J.A.; Seif, I.; Popova, N.K. Effect of MAO A deficiency on different kinds of aggression and social investigation in mice (2007), Aggress. Behav., 33, 1-6.
[Pombo 2008] Pombo, S.; Levy, P.; Bicho, M.; Ismail, F.; Cardoso, J.M. Neuropsychological function and platelet monoamine oxidase activity levels in type I alcoholic patients (2008), Alcohol Alcohol., 43, 423-430.
[van den Berg 2007] van den Berg, D.; Zoellner, K.R.; Ogunrombi, M.O.; Malan, S.F.; TerreBlanche, G.; Castagnoli, N.; Bergh, J.J.; Petzer, J.P. Inhibition of monoamine oxidase B by selected benzimidazole and caffeine analogues (2007), Bioorg. Med. Chem., 15, 3692-3702.
[Bissel 2008] Bissel, P.; Khalil, A.; Rimoldi, J.M.; Igarashi, K.; Edmondson, D.; Miller, A.; Castagnoli, N. Stereochemical studies on the novel monoamine oxidase B substrates (1R,6S)- and (1S,6R)-3-methyl-6-phenyl-3-aza-bicyclo[4.1.0]heptane (2008), Bioorg. Med. Chem., 16, 3557-3564.
[Bailey 2007] Bailey, K.R.; Ellis, A.J.; Reiss, R.; Snape, T.J.; Turner, N.J. A template-based mnemonic for monoamine oxidase (MAO-N) catalyzed reactions and its application to the chemo-enzymatic deracemisation of the alkaloid (+/-)-crispine A (2007), Chem. Commun. (Camb. ), 2007, 3640-3642.
[Coatrieux 2007] Coatrieux, C.; Sanson, M.; Negre-Salvayre, A.; Parini, A.; Hannun, Y.; Itohara, S.; Salvayre, R.; Auge, N. MAO-A-induced mitogenic signaling is mediated by reactive oxygen species, MMP-2, and the sphingolipid pathway (2007), Free Radic. Biol. Med., 43, 80-89.
[Wang 2007] Wang, J.; Edmondson, D.E. Do monomeric vs dimeric forms of MAO-A make a difference? A direct comparison of the catalytic properties of rat and human MAO-As (2007), J. Neural Transm., 114, 721-724.
[Ogunrombi 2007] Ogunrombi, M.O.; Malan, S.F.; TerreBlanche, G.; Castagnoli, K.; Castagnoli, N.; Bergh, J.J.; Petzer, J.P. Neurotoxicity studies with the monoamine oxidase B substrate 1-methyl-3-phenyl-3-pyrroline (2007), Life Sci., 81, 458-467.
[Ramadan 2007] Ramadan, Z.B.; Wrang, M.L.; Tipton, K.F. Species differences in the selective inhibition of monoamine oxidase (1-methyl-2-phenylethyl)hydrazine and its potentiation by cyanide (2007), Neurochem. Res., 32, 1783-1790.
[He 2008] He, X.J.; Uetsuka, K.; Nakayama, H. Neural progenitor cells are protected against MPTP by MAO-B inhibitors (2008), Neurotoxicology, 29, 1141-1146.
[Upadhyay 2008c] Upadhyay, A.K.; Borbat, P.P.; Wang, J.; Freed, J.H.; Edmondson, D.E. Determination of the oligomeric states of human and rat monoamine oxidases in the outer mitochondrial membrane and octyl beta-D-glucopyranoside micelles using pulsed dipolar electron spin resonance spectroscopy (2008), Biochemistry, 47, 1554-1566.
[Gooden 2008] Gooden, D.M.; Schmidt, D.M.; Pollock, J.A.; Kabadi, A.M.; McCafferty, D.G. Facile synthesis of substituted trans-2-arylcyclopropylamine inhibitors of the human histone demethylase LSD1 and monoamine oxidases A and B (2008), Bioorg. Med. Chem. Lett., 18, 3047-3051.
[Prins 2009] Prins, L.H.; Petzer, J.P.; Malan, S.F. Synthesis and in vitro evaluation of pteridine analogues as monoamine oxidase B and nitric oxide synthase inhibitors (2009), Bioorg. Med. Chem., 17, 7523-7530.
[Zhao 2009] Zhao, H.; Flamand, V.; Peehl, D.M. Anti-oncogenic and pro-differentiation effects of clorgyline, a monoamine oxidase A inhibitor, on high grade prostate cancer cells (2009), BMC Med. Genomics, 2, 55.
[Senatori 2009] Senatori, O.; Setini, A.; Scirocco, A.; Nicotra, A. Effect of short-time exposures to nickel and lead on brain monoamine oxidase from Danio rerio and Poecilia reticulata (2009), Environ. Toxicol., 24, 309-313.
[Wu 2009] Wu, J.B.; Chen, K.; Li, Y.; Lau, Y.F.; Shih, J.C. Regulation of monoamine oxidase A by the SRY gene on the Y chromosome (2009), FASEB J., 23, 4029-4038.
[Wang 2009a] Wang, J.; Harris, J.; Mousseau, D.D.; Edmondson, D.E. Mutagenic probes of the role of Ser209 on the cavity shaping loop of human monoamine oxidase A (2009), FEBS J., 276, 4569-4581.
[Sallinen 2009] Sallinen, V.; Sundvik, M.; Reenilae, I.; Peitsaro, N.; Khrustalyov, D.; Anichtchik, O.; Toleikyte, G.; Kaslin, J.; Panula, P. Hyperserotonergic phenotype after monoamine oxidase inhibition in larval zebrafish (2009), J. Neurochem., 109, 403-415.
[Adjou 2008] Adjou, K.T.; Dilda, P.; Aumond, P.; Gueddari, S.; Deslys, J.P.; Dormont, D.; Seman, M. Increase of monoamine oxidase-B activity in the brain of scrapie-infected hamsters (2008), Neurochem. Int., 52, 1416-1421.
[Petzer 2009] Petzer, J.P.; Castagnoli, N.; Schwarzschild, M.A.; Chen, J.F.; Van der Schyf, C.J. Dual-target-directed drugs that block monoamine oxidase B and adenosine A(2A) receptors for Parkinsons disease (2009), Neurotherapeutics, 6, 141-151.
[Wang 2009b] Wang, J.; Edmondson, D.E. High-level expression and purification of rat monoamine oxidase A (MAO A) in Pichia pastoris: comparison with human MAO A (2009), Protein Expr. Purif., 70, 211-217.
[Iagodina 2008] Iagodina, O. Comparative study of catalytic properties of mink and rat liver monoamine oxidase (2008), Zh. Evol. Biokhim. Fiziol., 44, 570-576.
[Shen 2010] Shen, H.W.; Wu, C.; Jiang, X.L.; Yu, A.M. Effects of monoamine oxidase inhibitor and cytochrome P450 2D6 status on 5-methoxy-N,N-dimethyltryptamine metabolism and pharmacokinetics (2010), Biochem. Pharmacol., 80, 122-128.
[Edmondson 2009] Edmondson, D.E.; Binda, C.; Wang, J.; Upadhyay, A.K.; Mattevi, A. Molecular and mechanistic properties of the membrane-bound mitochondrial monoamine oxidases (2009), Biochemistry, 48, 4220-4230.
[Alcaro 2010] Alcaro, S.; Gaspar, A.; Ortuso, F.; Milhazes, N.; Orallo, F.; Uriarte, E.; Yanez, M.; Borges, F. Chromone-2- and -3-carboxylic acids inhibit differently monoamine oxidases A and B (2010), Bioorg. Med. Chem. Lett., 20, 2709-2712.
[Strydom 2010] Strydom, B.; Malan, S.F.; Castagnoli, N.; Bergh, J.J.; Petzer, J.P. Inhibition of monoamine oxidase by 8-benzyloxycaffeine analogues (2010), Bioorg. Med. Chem., 18, 1018-1028.
[Luehr 2010] Luehr, S.; Vilches-Herrera, M.; Fierro, A.; Ramsay, R.R.; Edmondson, D.E.; Reyes-Parada, M.; Cassels, B.K.; Iturriaga-Vasquez, P. 2-Arylthiomorpholine derivatives as potent and selective monoamine oxidase B inhibitors (2010), Bioorg. Med. Chem., 18, 1388-1395.
[Yagodina 2009] Yagodina, O. Enzymological characteristic of monoamine oxidase from the visual ganglia of the Pacific squid Todarodes pacificus (2009), Dokl. Biochem. Biophys., 428, 284-287.
[Maccioni 2010] Maccioni, E.; Alcaro, S.; Orallo, F.; Cardia, M.C.; Distinto, S.; Costa, G.; Yanez, M.; Sanna, M.L.; Vigo, S.; Meleddu, R.; Secci, D. Synthesis of new 3-aryl-4,5-dihydropyrazole-1-carbothioamide derivatives. An investigation on their ability to inhibit monoamine oxidase (2010), Eur. J. Med. Chem., 45, 4490-4498.
[BRENDA reference 712076] BRENDA reference 712076 
[Hu 2010] Hu, K.; Zhang, L.; Li, X.; Zhao, S. Rapid screening of monoamine oxidase B inhibitors in natural extracts by capillary electrophoresis after enzymatic reaction at capillary inlet (2010), J. Chromatogr. B, 878, 3156-3160.
[Goren 2010] Goren, T.; Adar, L.; Sasson, N.; Weiss, Y.M. Clinical pharmacology tyramine challenge study to determine the selectivity of the monoamine oxidase type B (MAO-B) inhibitor rasagiline (2010), J. Clin. Pharmacol., 50, 1420-1428.
[Arslan 2010] Arslan, B.K.; Edmondson, D.E. Expression of zebrafish (Danio rerio) monoamine oxidase (MAO) in Pichia pastoris: purification and comparison with human MAO A and MAO B (2010), Protein Expr. Purif., 70, 290-297.
[Zhang 2012] Zhang, Y.; Livingstone, J.; Hirasawa, E. Purification and characterisation of monoamine oxidase from Avena sativa (2012), Acta Physiol. Plant., 34, 1411-1419.
[Wang 2011] Wang, J.; Edmondson, D.E. 2H kinetic isotope effects and pH dependence of catalysis as mechanistic probes of rat monoamine oxidase A: comparisons with the human enzyme (2011), Biochemistry, 50, 7710-7717.
[Cui 2013] Cui, Z.; Zhang, Y.; Inoue, H.; Yogo, S.; Hirasawa, E. Purification and molecular analysis of a monoamine oxidase isolated from Narcissus tazetta (2013), Biosci. Biotechnol. Biochem., 77, 1728-1733.
[Aldeco 2011] Aldeco, M.; Arslan, B.K.; Edmondson, D.E. Catalytic and inhibitor binding properties of zebrafish monoamine oxidase (zMAO): comparisons with human MAO A and MAO B (2011), Comp. Biochem. Physiol. B, 159, 78-83.
[Milczek 2011] Milczek, E.M.; Binda, C.; Rovida, S.; Mattevi, A.; Edmondson, D.E. The gating residues Ile199 and Tyr326 in human monoamine oxidase B function in substrate and inhibitor recognition (2011), FEBS J., 278, 4860-4869.
[Yagodina 2010] Yagodina, O.; Basova, I. Comparative enzymological study of catalytic properties of liver monoamine oxidases in frogs (2010), J. Evol. Biochem. Physiol., 46, 350-356.
[Basova 2011] Basova, I.; Yagodina, O. Catalytic characteristics of monoamine oxidase of whitefish Coregonus lavaretus ludoga (2011), J. Evol. Biochem. Physiol., 47, 321-327.
[Basova 2013a] Basova, I.; Yagodina, O. Reactivity of liver monoamine oxidase in the seal Phoca hispida ladogensis (2013), J. Evol. Biochem. Physiol., 49, 138-144.
[Yagodina 2013a] Yagodina, O.; Basova, I. Liver monoamine oxidase activity of the lamprey Lampetra fluviatilis. The substrate-inhibitor specificity (2013), J. Evol. Biochem. Physiol., 49, 53-58.
[Basova 2013b] Basova, I.; Yagodina, O. Enzymologic characteristics of monoamine oxidase from liver of the skipjack tuna Katsuwonus pelamis (2013), J. Evol. Biochem. Physiol., 49, 562-569 .
[Basova 2015] Basova, I.; Basova, N.; Yagodina, O. Catalytic properties of liver monoamine oxidase in the chum salmon Oncorhynchus keta (2015), J. Evol. Biochem. Physiol., 51, 370-377 .
[Rios-Solis 2015] Rios-Solis, L.; Mothia, B.; Yi, S.; Zhou, Y.; Micheletti, M.; Lye, G. High throughput screening of monoamine oxidase (MAO-N-D5) substrate selectivity and rapid kinetic model generation (2015), J. Mol. Catal. B, 120, 100-110 .
[Herter 2018] Herter, S.; Medina, F.; Wagschal, S.; Benhaaim, C.; Leipold, F.; Turner, N. Mapping the substrate scope of monoamine oxidase (MAO-N) as a synthetic tool for the enantioselective synthesis of chiral amines (2018), Bioorg. Med. Chem., 26, 1338-1346 .
[Li 2017] Li, G.; Yao, P.; Gong, R.; Li, J.; Liu, P.; Lonsdale, R.; Wu, Q.; Lin, J.; Zhu, D.; Reetz, M. Simultaneous engineering of an enzymes entrance tunnel and active site The case of monoamine oxidase MAO-N (2017), Chem. Sci., 8, 4093-4099 .
[Ramsay 2018] Ramsay, R.; Albreht, A. Kinetics, mechanism, and inhibition of monoamine oxidase (2018), J. Neural Transm., 125, 1659-1683 .